YMR247W-A (SGD:S000028849)
Organism: Saccharomyces cerevisiae S288C
Type: Gene Ontology causal activity model

Annotated activities:
- YMR247W-A has no recorded biological process [no data found: GO_REF:0000015]
- YMR247W-A has no recorded molecular function [no data found: GO_REF:0000015]
Other statements:
- YMR247W-A (located in fungal-type vacuole) [high throughput direct assay: PMID 26928762]